MNXR150568: germacra-1(10),4,11(13)-trien-12-oate,[reduced NADPH---hemoprotein reductase]:oxygen oxidoreductase (6alpha-hydroxylating)

Reaction: germacra-1(10),4,11(13)-trien-12-oate (MNXM1830) + [Reduced NADPH---hemoprotein reductase] (MNXM728239) + O2 (MNXM735438) = [Oxidized NADPH---hemoprotein reductase] (MNXM729103) + (+)-costunolide (MNXM735753) + 2 H2O (WATER)
Not balanced or not checked.
Compounds:
- germacra-1(10),4,11(13)-trien-12-oate (MNXM1830; chebi:61301), C15H21O2, charge -1, SMILES C=C(C(=O)[O-])[C@H]1C/C=C(\C)CC/C=C(\C)CC1
- [Reduced NADPH---hemoprotein reductase] (MNXM728239; keggC:C03024)
- O2 (MNXM735438; chebi:15379), O2, charge 0, SMILES O=O
- [Oxidized NADPH---hemoprotein reductase] (MNXM729103; keggC:C03161)
- (+)-costunolide (MNXM735753; chebi:3900), C15H20O2, charge 0, SMILES C=C1C(=O)O[C@@H]2/C=C(\C)CC/C=C(\C)CC[C@@H]12
- H2O (WATER; mnx:WATER), H2O, charge 0, SMILES [H]O[H]
EC numbers: 1.14.14.150 (costunolide synthase)

The same reaction in each source database:
- KEGG R09575 (germacra-1(10),4,11(13)-trien-12-oate,[reduced NADPH---hemoprotein reductase]:oxygen oxidoreductase (6alpha-hydroxylating)): Germacrene A acid + [Reduced NADPH---hemoprotein reductase] + Oxygen <=> Costunolide + [Oxidized NADPH---hemoprotein reductase] + 2 H2O
